EC 5.1.1.13: aspartate racemase (BRENDA) (part 1 of 2)
Reaction: L-aspartate = D-Aspartate
Class: Isomerases > Racemases and epimerases > Acting on amino acids and derivatives
Synonyms: Racemase, aspartate, Aspartate racemase, D-Aspartate racemase, P. AspR, PhAspR, D-Asp racemase, AspR, Asp racemase, GOT1L1, pyridoxal 5'-phosphate-independent aspartate racemase, PTO0149, PtoAspR, LsAspR, SbAspR, pyridoxal 5'-phosphate independent aspartate racemase, OCC_11152, Tl-AspR, PLP-independent AspR
BRENDA pathways: alanine metabolism
MetaCyc pathways: L-alanine degradation I; alanine racemization; anaerobic energy metabolism (invertebrates, cytosol); ansatrienin biosynthesis
KEGG pathways: Alanine, aspartate and glutamate metabolism

Protein in Anadara broughtonii: studied in [Shibata 2003a, Shibata 2003b, Abe 2006, Mizobuchi 2017]
Reaction and mechanism in Anadara broughtonii: L-aspartate = D-aspartate (the enzyme racemizes only aspartate and no other amino acids but the enzyme also shows a dehydratase activity toward L-threo-3-hydroxyaspartate) [Abe 2006]
Natural substrates and products in Anadara broughtonii: L-aspartate <=> D-aspartate [Mizobuchi 2017]
Substrates and products in Anadara broughtonii: L-aspartate -> D-aspartate [Shibata 2003a, Shibata 2003b]; L-aspartate <=> D-aspartate [Abe 2006]; SbAspR catalyzes both racemization and dehydration. Residue Arg140 recognizes the beta-carboxyl group of the substrate aspartate in SbAspR [Mizobuchi 2017]
Cofactors in Anadara broughtonii: pyridoxal 5'-phosphate (this enzyme is the first aspartate racemase purified from animal tissues and unique in its pyridoxal 5'-phosphate (PLP)dependence in contrast to microbial aspartate racemases characterized so far) [Abe 2006]; pyridoxal 5'-phosphate (dependent on) [Mizobuchi 2017]
Activators (+) in Anadara broughtonii: AMP [Shibata 2003b]; cAMP [Shibata 2003b]; cGMP [Shibata 2003b]; GMP [Shibata 2003b]; ADP (10 mM ADP increases the activity to 320% of the control) [Abe 2006]; AMP (10 mM AMP increases the activity to 399% of the control) [Abe 2006]
Inhibitors (-) in Anadara broughtonii: Amino-oxyacetate (complete inhibition) [Shibata 2003a]; D-cycloserine [Shibata 2003a]; D-penicillamine [Shibata 2003a]; hydroxylamine (complete inhibition) [Shibata 2003a]; L-Cycloserine [Shibata 2003a]; L-Penicillamine [Shibata 2003a]; N-ethylmaleimide (slight inhibition) [Shibata 2003a]; phenylhydrazine [Shibata 2003a]; sodium borhydride [Shibata 2003a]; ATP (non-competitive inhibition) [Shibata 2003b]; GTP (non-competitive inhibition) [Shibata 2003b]; ATP (10 mM ATP decreases the activity to 23%) [Abe 2006]; malonate [Mizobuchi 2017]
Ki in Anadara broughtonii: 1.48 mM for ATP (pH 5.53, conversion of D-aspartate) [Shibata 2003b]; 1.98 mM for ATP (pH 5.53, conversion of L-aspartate) [Shibata 2003b]
KM in Anadara broughtonii: 60.4 mM for D-Aspartate (37°C, pH 8) [Shibata 2003a]; 159 mM for L-aspartate (37°C, pH 8) [Shibata 2003a]; 58.7 mM for L-aspartate (pH 5.53, 2 mM AMP) [Shibata 2003b]; 60.4 mM for L-aspartate (pH 5.53) [Shibata 2003b]; 60.8 mM for L-aspartate (pH 5.53, 21 mM ATP) [Shibata 2003b]; 63.1 mM for L-aspartate (pH 5.53, 4 mM AMP) [Shibata 2003b]; 66.2 mM for L-aspartate (pH 5.53, 2 mM ATP) [Shibata 2003b]; 159 mM for D-Aspartate (pH 5.53, 1 mM ATP or no addings) [Shibata 2003b]; 160 mM for D-Aspartate (pH 5.53, 2 mM ATP) [Shibata 2003b]; 162 mM for D-Aspartate (pH 5.53, 2 mM AMP) [Shibata 2003b]; 164 mM for D-Aspartate (pH 5.53, 4 mM AMP) [Shibata 2003b]; 14.5 mM for L-aspartate [Abe 2006]; 17.2 mM for D-Aspartate [Abe 2006]
kcat in Anadara broughtonii: 2.6 s-1 for L-aspartate (pH 5.53, 2 mM ATP) [Shibata 2003b]; 3.7 s-1 for L-aspartate (pH 5.53, 1 mM ATP) [Shibata 2003b]; 4.8 s-1 for L-aspartate (pH 5.53) [Shibata 2003b]; 6.4 s-1 for D-Aspartate (pH 5.53, 2 mM ATP) [Shibata 2003b]; 7.9 s-1 for L-aspartate (pH 5.53, 2 mM AMP) [Shibata 2003b]; 9.3 s-1 for D-Aspartate (pH 5.53, 1 mM ATP) [Shibata 2003b]; 14.7 s-1 for D-Aspartate (pH 5.53) [Shibata 2003b]; 14.9 s-1 for L-aspartate (pH 5.53, 4 mM AMP) [Shibata 2003b]; 28.2 s-1 for D-Aspartate (pH 5.53, 2 mM AMP) [Shibata 2003b]; 42.9 s-1 for D-Aspartate (pH 5.53, 4 mM AMP) [Shibata 2003b]
Specific activity in Anadara broughtonii: 7.39 µmol/min/mg (for L-aspartate) [Shibata 2003a]; 22.6 µmol/min/mg (for D-aspartate) [Shibata 2003a]
Function in Anadara broughtonii: residue Arg140 recognizes the beta-carboxyl group of the substrate aspartate in SbAspR. The aromatic proline interaction between the domains, which favours the closed form of SbAspR, might influence the arrangement of Arg140 at the active site, active site structure of SbAspR, overview [Mizobuchi 2017]; physiological function (the enzyme is responsible for D-aspartate biosynthesis in vivo. Enzyme SbAspR is a type II PLP-dependent enzyme. D-Aspartate is one of the most abundant free D-amino acids present in the nervous and reproductive systems and plays important physiological roles, including regulating developmental processes, hormone secretion and steroidogenesis) [Mizobuchi 2017]
Source tissue in Anadara broughtonii: foot [Shibata 2003a, Shibata 2003b]; muscle [Shibata 2003a, Shibata 2003b]; foot muscle (enzyme is purified from foot muscle of Scapharca broughtonii) [Abe 2006]
Variants in Anadara broughtonii: the cDNA included an open reading frame of 1017 bp encoding a protein of 338 amino acids, and the deduced amino acid sequence contains a pyridoxal 5'-phosphate-binding motif [Abe 2006]
Subunits in Anadara broughtonii: 39000, SDS-PAGE [Shibata 2003a]
Molecular weight in Anadara broughtonii: 39000 Da (39000, SDS-PAGE) [Shibata 2003a]; 51000-63000 Da (gel filtration) [Shibata 2003a]; 37100 Da (predicted from cDNA) [Abe 2006]
pH optimum in Anadara broughtonii: 8 [Shibata 2003a]; 8.5 [Abe 2006]
Temperature optimum in Anadara broughtonii: 25 °C [Shibata 2003a]; 37 °C [Abe 2006]
Crystal structure in Anadara broughtonii: purified recombinant His-tagged enzyme, hanging drop vapour diffusion method, mixing of 0.006 ml of 2.5 mg/ml protein in 10 mM Tris-HCl, 20 mM pyridoxal 5'-phosphate, 1 mM 2-mercaptoethanol, pH 8.8, with 0.003 ml of reservoir solution containing 27% w/v PEG 4000, 50 mM sodium acetate, pH 5.0, 200 mM ammonium acetate, and 15% v/v glycerol, and equilibration against 0.1 ml of reservoir solution, 14°C, X-ray diffraction structure determination and analysis at 1.90 A resolution [Mizobuchi 2017]
Cloning in Anadara broughtonii: cloned in Escherichia coli [Abe 2006]; recombinant expression of His-tagged enzyme in Escherichia coli strain BL21(DE3) [Mizobuchi 2017]
Purification in Anadara broughtonii: aspartate racemase is purified from the Scapharca broughtonii foot muscle by a procedure that includes sodium sulfate fractionation and blue sepharose column chromatography. The purified enzyme (225 mg) is digested at 25°C for 12 h with 80 mg of lysyl endopeptidase in a reaction mixture comprising 50 mM Tris-HCl, pH 8.0, containing 2 M guanidine hydrochloride, and the resulting peptides is resolved by reverse phase high performance liquid chromatography on a capcell Pac C-8 column (0.2 mm x 15 cm) using an acetonitrile gradient in 0.06% trifluoroacetic acid [Abe 2006]; recombinant His-tagged enzyme from Escherichia coli strain BL21(DE3) by nickel affinity chromatography [Mizobuchi 2017]
Names used in Anadara broughtonii: Aspartate racemase [Abe 2006]; AspR [Mizobuchi 2017]; SbAspR [Mizobuchi 2017]

Protein in Mus musculus: studied in [Kim 2010, Ohide 2011]; Got1l1 (Q7TSV6) [Tanaka-Hayashi 2015]
Natural substrates and products in Mus musculus: L-aspartate -> D-aspartate [Kim 2010, Ohide 2011]; L-aspartate <=> D-aspartate [Tanaka-Hayashi 2015]; recombinant Got1l1 protein is a pyridoxal 5'-phosphate-dependent enzyme and synthesizes substantial D-aspartate from L-aspartate and only one-fifth as much L-glutamate, with very little D-glutamate in vitro [Tanaka-Hayashi 2015]
Substrates and products in Mus musculus: recombinant Got1l1 expressed in mammalian cells shows L-aspartate aminotransferase activity, but lacks aspartate racemase activity. When L-aspartate and 2-oxoglutarate are reacted with the Got1l1 purified from HEK293T cells, neither D-aspartate nor D-glutamate is generated, but a detectable amount of L-glutamate is obtained [Tanaka-Hayashi 2015]
Cofactors in Mus musculus: pyridoxal 5'-phosphate [Kim 2010]; pyridoxal 5'-phosphate (dependent on) [Ohide 2011, Tanaka-Hayashi 2015]
Inhibitors (-) in Mus musculus: amino-oxyacetic acid [Kim 2010]
KM in Mus musculus: 3.1 mM for L-aspartate (recombinant enzyme) [Kim 2010]
Specific activity in Mus musculus: 460 µmol/min/mg (Vmax of recombinant enzyme, activity is assayed in 500 nl of pyrydoxal 5'-phosphate (100 nM), 0.49 ml of recombinant enzyme (0.5 mg/ml), and 0.01 mL of 1 mM L-aspartate at 37°C for 1 h in 10 mM Tris (pH 7.5)) [Kim 2010]
Function in Mus musculus: malfunction (depletion of aspartate racemase by retrovirus-mediated expression of short-hairpin RNA in newborn neurons of the adult hippocampus elicits profound defects in the dendritic development and survival of newborn neurons and survival) [Kim 2010]; physiological function (aspartate racemase regulates adult neurogenesis) [Kim 2010]; malfunction (retrovirus-mediated expression of short-hairpin RNA complementary to aspartate racemase in newborn neurons of the hippocampus results in a defect in dendritic development and impaired survival of the newborn neurons) [Ohide 2011]; malfunction (D-aspartate contents of wild-type and Got1l1 knockout mice are not significantly different in the testis and hippocampus. The recombinant Got1l1 expressed in mammalian cells shows L-aspartate aminotransferase activity, but lacks aspartate racemase activity) [Tanaka-Hayashi 2015]; metabolism (enzyme Got1l1 is not the major aspartate racemase, there might be another D-aspartate-synthesizing enzyme) [Tanaka-Hayashi 2015]; physiological function (in the hippocampus, D-aspartate strongly enhances N-methyl-D-aspartate receptor-dependent long-term potentiation and is involved in learning and memory) [Tanaka-Hayashi 2015]
Localisation in Mus musculus: cytoplasm [Tanaka-Hayashi 2015]
Source tissue in Mus musculus: adrenal gland [Kim 2010]; brain [Kim 2010]; cerebral cortex [Kim 2010, Ohide 2011]; chromaffin cell [Kim 2010]; dentate gyrus [Kim 2010, Ohide 2011]; heart [Kim 2010]; hippocampus [Kim 2010, Ohide 2011]; negligible expression in liver, lung and kidney [Kim 2010]; neuroendocrine cell [Kim 2010]; paraventricular nucleus of hypothalamus [Kim 2010]; pinealocyte [Kim 2010]; pyramidal neuron [Kim 2010]; stellate cell [Kim 2010]; supraoptic nucleus [Kim 2010, Ohide 2011]; testis [Kim 2010]; adrenal gland (moderate expression level) [Ohide 2011]; brain (high expression level, D-aspartate is abundant in the embryonic brain, but drastically decreases during postnatal development. The enzyme is located in the paraventricular and supraoptic nuclei, the cerebral cortex, the hippocampus, the dentate gyrus, the pineal gland, and the posterior pituitary gland) [Ohide 2011]; heart (high expression level) [Ohide 2011]; kidney (low activity) [Ohide 2011]; liver (low activity) [Ohide 2011]; highest aspartate racemase activity is observed in tissues where D-aspartate is present at high concentrations [Ohide 2011]; paraventricular nucleus [Ohide 2011]; pineal gland [Ohide 2011]; pituitary gland (high activity) [Ohide 2011]; testis (high expression level) [Ohide 2011]; thyroid [Ohide 2011]; no expression of Got1l1 mRNA in the brain and submandibular gland, where D-aspartate is abundant [Tanaka-Hayashi 2015]; testis (Got1l1 mRNA is highly expressed in the testis) [Tanaka-Hayashi 2015]
Variants in Mus musculus: K136W (the importance of lysine-136, the presumed proton donor, is highlighted by its mutation to tryptophan, which virtually abolishes racemase activity) [Kim 2010]; generation of Got1l1 knockout mice. Got1l1 mRNA is highly expressed in the testis in wild-type mice, but is not detected in Got1l1 knockout mice. The D-aspartate contents of knockout and Got1l1 knockout mice are not significantly different in the testis and hippocampus [Tanaka-Hayashi 2015]
Subunits in Mus musculus: x * 45500 [Ohide 2011]
Molecular weight in Mus musculus: 45500 Da (x * 45500) [Ohide 2011]
pH optimum in Mus musculus: 7.5 [Kim 2010]; 7.5 (assay at) [Tanaka-Hayashi 2015]
Temperature optimum in Mus musculus: 37 °C [Kim 2010]; 37 °C (assay at) [Tanaka-Hayashi 2015]
Cloning in Mus musculus: enzyme is cloned into pET vector, which is transformed into BL21 Escherichia coli [Kim 2010]; gene Got1l1, recombinant expression of His-tagged wild-type enzyme in Escherichia coli strain BL21 and in HEK-293T cells [Tanaka-Hayashi 2015]
Purification in Mus musculus: His-tagged aspartate racemase is purified on Talon metal affinity resin [Kim 2010]; recombinant His-tagged wild-type enzyme from Escherichia coli strain BL21 and HEK-293T cells by nickel affinity chromatography and desalting gel filtration [Tanaka-Hayashi 2015]
Names used in Mus musculus: Aspartate racemase [Kim 2010]; GOT1L1 [Tanaka-Hayashi 2015]

Protein in Streptococcus thermophilus: studied in [Yamaguchi 1992, Okada 1991, Soda 1991, Yohda 1991, Katane 2015]
Reaction and mechanism in Streptococcus thermophilus: L-aspartate = D-aspartate (removal of alpha-hydrogen of the substrate is at least partially rate-determining) [Yamaguchi 1992]
Natural substrates and products in Streptococcus thermophilus: L-aspartate <=> D-aspartate [Katane 2015]
Substrates and products in Streptococcus thermophilus: L-Ala -> D-Ala (no racemase activity) [Yamaguchi 1992, Okada 1991]; L-Asp -> D-Asp [Yamaguchi 1992, Okada 1991, Soda 1991, Yohda 1991]; L-Cysteate -> D-Cysteate (at 88% of the activity relative to L-Asp) [Yamaguchi 1992]; L-Cysteine sulfinate -> D-Cysteine sulfinate (at 51% of the activity relative to L-Asp) [Yamaguchi 1992]; no racemase activity with Asp, Cys, Pro, and hydroxyproline [Yamaguchi 1992]; L-Cysteate -> D-Cysteate [Soda 1991]; L-Cysteine sulfinate -> D-Cysteine sulfinate [Soda 1991]; L-aspartate <=> D-aspartate (the Asp racemase reaction is reversible, and D- and L-Asp are formed from the corresponding enantiomers in the reaction mixture. In the reaction mixture, the L-Asp substrate initially binds to Asp racemase and D-Asp is released from the enzyme as the reaction product) [Katane 2015]; development of a sensitive assay method for measuring aspartate-specific amino acid racemase activity using recombinant Streptococcus thermophilus Asp racemase as a model enzyme. The coupling method (using D-Asp oxidase (DDO), a degradative enzyme that stereospecifically acts on D-Asp) is more accurate and sensitive than the other two methods analyzed, and can be used for the determination of Asp racemase activity, overview. DDO is concomitantly included in the Asp racemase reaction mixture, and the Asp racemase reaction is readily coupled to the D-Asp degradative reaction by DDO during the incubation. Human DDO is used to degrade D-Asp formed from L-Asp by the Asp racemase reaction to 2-oxoacid, the amounts of which are determined using a colorimetric assay. Methods evaluation and optimization, overview [Katane 2015]
Metals and ions in Streptococcus thermophilus: enzyme contains no significant amount of metal [Yamaguchi 1992]
Activators (+) in Streptococcus thermophilus: enzyme contains no bound pyridoxal phosphate [Yamaguchi 1992, Soda 1991]; SH-protecting reagents (e.g., 2-mercaptoethanol and dithiothreitol increase activity 2fold) [Okada 1991]
Inhibitors (-) in Streptococcus thermophilus: 2-Nitro-5-thiocyanobenzoate [Yamaguchi 1992, Soda 1991]; 5,5'-dithiobis(2-nitrobenzoate) [Yamaguchi 1992]; iodoacetamide [Yamaguchi 1992]; iodoacetate [Yamaguchi 1992]; enzyme is not influenced by high concentrations of aspartate up to 500 mM [Yamaguchi 1992]; NEM [Yamaguchi 1992]; p-chloromercuribenzoate [Yamaguchi 1992]; thiol reagents [Yamaguchi 1992]; enzyme is not influenced by high concentrations of aspartate up to 500 mM; no inhibition by: hydroxylamine, sodium borohydride [Soda 1991]
KM in Streptococcus thermophilus: 8.7 mM for D-Asp [Yamaguchi 1992, Soda 1991]; 35 mM for L-Asp [Yamaguchi 1992, Soda 1991]; steady-state kinetics of all assay methods, overview [Katane 2015]; 6.37 mM for L-aspartate (recombinant enzyme, pH 8.3, 37°C, coupling method assay) [Katane 2015]
kcat in Streptococcus thermophilus: 39.6 s-1 for L-aspartate (recombinant enzyme, pH 8.3, 37°C, coupling method assay) [Katane 2015]
kcat/KM in Streptococcus thermophilus: 6.22 mM-1 s-1 for L-aspartate (recombinant enzyme, pH 8.3, 37°C, coupling method assay) [Katane 2015]
Specific activity in Streptococcus thermophilus: 26.8 µmol/min/mg [Okada 1991]; 19.9 µmol/min/mg [Soda 1991]; 19.5 µmol/min/mg (crude recombinant enzyme in Escherichia coli cell extract, coupled assay method, pH 8.3, 37°C) [Katane 2015]
Subunits in Streptococcus thermophilus: dimer (2 * 28000, SDS-PAGE) [Okada 1991, Soda 1991]; x * 28000, SDS-PAGE [Yohda 1991]; x * 27945, calculation from nucleotide sequence [Yohda 1991]; x * 27945, sequence calculation [Katane 2015]
Molecular weight in Streptococcus thermophilus: 28000 Da (2 * 28000, SDS-PAGE) [Okada 1991, Soda 1991]; 60000 Da (gel filtration) [Okada 1991]; 27945 Da (x * 27945, calculation from nucleotide sequence) [Yohda 1991]; 28000 Da (x * 28000, SDS-PAGE) [Yohda 1991]
pH optimum in Streptococcus thermophilus: 7.2 [Okada 1991]; 8 [Okada 1991]; 8.3 (assay at) [Katane 2015]
Temperature optimum in Streptococcus thermophilus: 37 °C [Okada 1991]; 37 °C (assay at) [Katane 2015]
pH stability in Streptococcus thermophilus: 5.5-7.5 (stable) [Okada 1991]
Thermal stability in Streptococcus thermophilus: 37 °C (1 h, 50 mM potassium phosphate buffer, stable) [Okada 1991]; 50 °C (1 h, about 60% loss of activity, pH 7.2) [Okada 1991]
Cloning in Streptococcus thermophilus: expression in Escherichia coli [Soda 1991, Yohda 1991]; recombinant expression of His-tagged enzyme in Escherichia coli strain BL21(DE3)pLysS [Katane 2015]
Purification in Streptococcus thermophilus: recombinant His-tagged enzyme from Escherichia coli strain BL21(DE3)pLysS by nickel affinity chromatography [Katane 2015]
Names used in Streptococcus thermophilus: Asp racemase [Katane 2015]

Protein in Thermococcus litoralis: OCC_11152 (H3ZNI2) (isolated from a hot spring of a shallow sea in Naples, Italy) [Washio 2016]
Natural substrates and products in Thermococcus litoralis: L-aspartate <=> D-aspartate [Washio 2016]
Substrates and products in Thermococcus litoralis: D-aspartate <=> L-aspartate (D-Asp is the preferred substrate) [Washio 2016]; L-aspartate <=> D-aspartate (56.4% of the activity in the reverse reaction direction) [Washio 2016]; the enzyme also acts on L-cysteic acid and L-cysteine sulfinic acid (with below 30% activity compared to D-aspartate) in addition to D- and L-aspartic acids. No activity with D-glutamate, D-asparagine, D-glutamine, D-alanine, D-leucine, D-valine, D-proline, D-serine, D-threonine, and D-arginine [Washio 2016]
Cofactors in Thermococcus litoralis: the enzyme does not require pyridoxal 5'-phosphate as a coenzyme [Washio 2016]
Metals and ions in Thermococcus litoralis: CaCl2 (activates to 120% activity at 1 mM) [Washio 2016]
Inhibitors (-) in Thermococcus litoralis: 5,5'-dithiobis(2-nitrobenzoic acid) (35% inhibition at 1 mM) [Washio 2016]; CoSO4 (36% inhibition at 1 mM) [Washio 2016]; CuSO4 (15% inhibition at 1 mM) [Washio 2016]; EDTA (7% inhibition at 1 mM) [Washio 2016]; FeSO4 (43% inhibition at 1 mM) [Washio 2016]; iodoacetic acid (complete inhibition at 1 mM) [Washio 2016]; MgSO4 (48% inhibition at 1 mM) [Washio 2016]; MnSO4 (18% inhibition at 1 mM) [Washio 2016]; N-ethylmaleimide (62% inhibition at 1 mM) [Washio 2016]; NiSO4 (31% inhibition at 1 mM) [Washio 2016]; p-chloromercuribenzoic acid (36% inhibition at 1 mM) [Washio 2016]
KM in Thermococcus litoralis: the activation energy of Tl-AspR is calculated to be 51.8 kJ/mol by Arrhenius plots [Washio 2016]; 30.2 mM for L-aspartate (recombinant enzyme, pH 8.0, 90°C) [Washio 2016]; 136 mM for D-Aspartate (recombinant enzyme, pH 8.0, 90°C) [Washio 2016]
kcat in Thermococcus litoralis: 118000 s-1 for L-aspartate (recombinant enzyme, pH 8.0, 90°C) [Washio 2016]; 610000 s-1 for D-Aspartate (recombinant enzyme, pH 8.0, 90°C) [Washio 2016]
kcat/KM in Thermococcus litoralis: 3907.3 mM-1 s-1 for L-aspartate (recombinant enzyme, pH 8.0, 90°C) [Washio 2016]; 4485.3 mM-1 s-1 for D-Aspartate (recombinant enzyme, pH 8.0, 90°C) [Washio 2016]
Specific activity in Thermococcus litoralis: 1550 µmol/min/mg (crude recombinant, pH 8.0, 90°C) [Washio 2016]; 1590 µmol/min/mg (purified recombinant enzyme after complete purification procedure, pH 8.0, 90°C) [Washio 2016]; 3870 µmol/min/mg (partially purified recombinant enzyme, after the first anion exchange chromatographic step, pH 8.0, 90°C) [Washio 2016]
Function in Thermococcus litoralis: evolution (the essential cysteine residues are conserved as Cys83 and Cys194) [Washio 2016]; amino acid analysis of cell-free extract, overview [Washio 2016]
Source tissue in Thermococcus litoralis: the organism is able to grow at 55-98°C in pH 4.0-8.0, optimally at 88°C and pH 6.0 [Washio 2016]
Variants in Thermococcus litoralis: C194A (site-directed mutagenesis, inactive mutant) [Washio 2016]; C83A (site-directed mutagenesis, inactive mutant) [Washio 2016]; C83A/C194A (site-directed mutagenesis, inactive mutant) [Washio 2016]
Subunits in Thermococcus litoralis: homodimer (2 * 25000-30000, recombinant enzyme, SDS-PAGE) [Washio 2016]
Molecular weight in Thermococcus litoralis: 56000 Da (recombinant enzyme, gel filtration) [Washio 2016]
pH optimum in Thermococcus litoralis: 7.5 [Washio 2016]
Temperature optimum in Thermococcus litoralis: 95 °C (the activity of Tl-AspR increases gradually and shows a maximum activity at 95°C) [Washio 2016]
pH stability in Thermococcus litoralis: 6-8 (purified enzyme, min. 50% activity remaining within this range) [Washio 2016]
Thermal stability in Thermococcus litoralis: 90 °C (purified enzyme, approximately 50% of initial activity remains after incubation for 11 h) [Washio 2016]
Cloning in Thermococcus litoralis: gene OCC_11152, sequence comparisons, recombinant expression of wild-type and mutant enzymes in Escherichia coli strain Rosetta (DE3) [Washio 2016]
Purification in Thermococcus litoralis: recombinant wild-type and mutant enzymes from Escherichia coli strain Rosetta (DE3) by heat treatment of cell-free extract at 70°C for 30 min, centrifugation, dialysis, and anion exchange chromatography, dialysis, hydrophobic interaction chromatography, and another different anion exchange chromatography, followed by dialysis [Washio 2016]
Names used in Thermococcus litoralis: OCC_11152 [Washio 2016]; PLP-independent AspR [Washio 2016]; pyridoxal 5'-phosphate independent aspartate racemase [Washio 2016]; Tl-AspR [Washio 2016]

Protein in Rattus norvegicus: studied in [Topo 2009, Ohide 2011, Matsuda 2015]
Natural substrates and products in Rattus norvegicus: L-aspartate -> D-aspartate [Topo 2009, Ohide 2011]
Substrates and products in Rattus norvegicus: the glutamic-oxaloacetic transaminase 1-like 1, UniProt ID A0A0U1RVK4, exhibits low aspartate racemase activity in contrast to the murine enzyme GOT1L1 [Matsuda 2015]
Cofactors in Rattus norvegicus: pyridoxal 5'-phosphate (dependent on) [Ohide 2011]; pyridoxal 5'-phosphate [Matsuda 2015]
Specific activity in Rattus norvegicus: the pituitary gland is the tissue which contains the highest enzymatic activity, with 20.0 EU/mg protein, followed by: testis; brain, liver, kidney and serum, 1 enzyme unit (EU) is defined as the amount of the enzyme capable of generating 1 nmol of D-Asp in 60 min of incubation at 37°C and in the assay conditions (0.1 M Tris-HCl,10 mM EDTA, 0.1 M sodium L-aspartate) [Topo 2009]
Function in Rattus norvegicus: malfunction (knockdown of Got1l1 does not reduce the total D-Asp content of the cells and their culture medium) [Matsuda 2015]; physiological function (enzyme GOT1L1 contributes little, if at all, to the biosynthesis of D-Asp in rat cells, relationships between the D-Asp content and expression levels of Got1l1 and Ddo mRNAs in cultured rat cells, overview) [Matsuda 2015]
Localisation in Rattus norvegicus: cytoplasm [Matsuda 2015]
Source tissue in Rattus norvegicus: brain [Topo 2009, Ohide 2011]; kidney [Topo 2009]; liver [Topo 2009]; pituitary gland [Topo 2009]; serum [Topo 2009]; testis [Topo 2009, Ohide 2011]; kidney (low activity) [Ohide 2011]; liver (low activity) [Ohide 2011]; highest aspartate racemase activity is observed in tissues where D-aspartate is present at high concentrations [Ohide 2011]; pituitary gland (high activity) [Ohide 2011]; thyroid [Ohide 2011]; GH3 cell [Matsuda 2015]; pituitary gland cell line [Matsuda 2015]
Variants in Rattus norvegicus: knockdown of Got1l1 in cultured GH3 cells [Matsuda 2015]
Subunits in Rattus norvegicus: x * 45500 [Ohide 2011]
Molecular weight in Rattus norvegicus: 45500 Da (x * 45500) [Ohide 2011]
pH optimum in Rattus norvegicus: 8 (assay at) [Topo 2009]
Temperature optimum in Rattus norvegicus: 37 °C (assay at) [Topo 2009]
Cloning in Rattus norvegicus: gene Got1l1, real-time PCR expression analysis, relationships between the D-Asp content and expression levels of Got1l1 and Ddo mRNAs in cultured rat cells [Matsuda 2015]
Names used in Rattus norvegicus: D-Asp racemase [Topo 2009]; D-Aspartate racemase [Topo 2009]; GOT1L1 [Matsuda 2015]

Protein in Acropora millepora: studied in [Uda 2017]
Natural substrates and products in Acropora millepora: L-aspartate <=> D-aspartate [Uda 2017]
Substrates and products in Acropora millepora: D-aspartate <=> L-aspartate [Uda 2017]
KM in Acropora millepora: kinetics of wild-type and mutant enzymes AspR with L-Ser and D-Ser as substrates, comparison to the serine racemase enzyme of Acropora millepora, overview [Uda 2017]; 1.37 mM for D-Aspartate (recombinant His-tagged wild-type enzyme, pH 8.0, 30°C) [Uda 2017]; 3.11 mM for L-aspartate (recombinant His-tagged wild-type enzyme, pH 8.0, 30°C) [Uda 2017]; 3.2 mM for L-aspartate (recombinant His-tagged mutant P150S, pH 8.0, 30°C) [Uda 2017]; 4.55 mM for D-Aspartate (recombinant His-tagged mutant P150S, pH 8.0, 30°C) [Uda 2017]
kcat in Acropora millepora: 14.5 s-1 for L-aspartate (recombinant His-tagged mutant P150S, pH 8.0, 30°C) [Uda 2017]; 17.8 s-1 for D-Aspartate (recombinant His-tagged mutant P150S, pH 8.0, 30°C) [Uda 2017]; 25.3 s-1 for D-Aspartate (recombinant His-tagged wild-type enzyme, pH 8.0, 30°C) [Uda 2017]; 57.7 s-1 for L-aspartate (recombinant His-tagged wild-type enzyme, pH 8.0, 30°C) [Uda 2017]
kcat/KM in Acropora millepora: 3.9 mM-1 s-1 for D-Aspartate (recombinant His-tagged mutant P150S, pH 8.0, 30°C) [Uda 2017]; 4.7 mM-1 s-1 for L-aspartate (recombinant His-tagged mutant P150S, pH 8.0, 30°C) [Uda 2017]; 18.4 mM-1 s-1 for D-Aspartate (recombinant His-tagged wild-type enzyme, pH 8.0, 30°C) [Uda 2017]; 18.7 mM-1 s-1 for L-aspartate (recombinant His-tagged wild-type enzyme, pH 8.0, 30°C) [Uda 2017]
Function in Acropora millepora: evolution (the enzyme belongs to the serine/aspartate racemase family, the triple serine loop region regulates the aspartate racemase activity of the serine/aspartate racemase family members. The ancestral gene of the serine/aspartate racemase family is SerR, the evolution of AspR from SerR occured in three steps: first, gene duplication of the original SerR gene. Second, introduction of the two serine residues at position 151 and 152, resulting in a drastic increase of the AspR activity, and third, formation of the complete triple serine loop region by additional introduction of serine residue at position 150, resulting in enhanced the enzyme specificity for aspartate) [Uda 2017]; malfunction (substituting the triple serine loop region in AspRs enhances serine racemization. Single amino acid substitution mutants, H150S, P151S and N152S, reveal several effects on activity. The Ser150 substitution decreases all enzyme activities, especially the serine dehydrogenase (SDH) activity, while Ser151 dramatically increases the SerR and AspR activities with no change on SDH activity. An increase in the AspR activity is observed after introducing Ser152, while there is little or no change in the other activities) [Uda 2017]; important role of triple serine loop region for the aspratate racemase activity in several SerRs and AspRs, structure-function analysis, overview [Uda 2017]
Variants in Acropora millepora: substituting the triple serine loop region in AspRs enhances serine racemization [Uda 2017]; P150S (PCR-based site-directed mutagenesis, the mutant shows reduced aspartate and serine racemase activities compared to the wild-type enzyme) [Uda 2017]; S151P/S152F (PCR-based site-directed mutagenesis, the mutant is inactive as aspartate racemase, but shows serine racemase activity, EC 5.1.1.18) [Uda 2017]
pH optimum in Acropora millepora: 8 (assay at) [Uda 2017]
Temperature optimum in Acropora millepora: 30 °C (assay at) [Uda 2017]
Cloning in Acropora millepora: recombinant expression of C-terminally His-tagged wild-type and mutant enzymes in Escherichia coli strain BL21 (DE3) [Uda 2017]
Purification in Acropora millepora: recombinant C-terminally His-tagged wild-type and mutant enzymes from Escherichia coli strain BL21 (DE3) by nickel affinity chromatography [Uda 2017]
Names used in Acropora millepora: AspR [Uda 2017]

References:
[Yamaguchi 1992] Yamaguchi, T.; Choi, S.Y.; Okada, H.; Yohda, M.; Kumagai, H.; Esaki, N.; Soda, K. Properties of aspartate racemase, a pyridoxal 5'-phosphate-independent amino acid racemase (1992), J. Biol. Chem., 267, 18361-18364.
[Okada 1991] Okada, H.; Yohda, M.; Giga-Hama, Y.; Ueno, Y.; Ohdo, S.; Kumagai, H. Distribution and purification of asparate racemase in lactic acid bacteria (1991), Biochim. Biophys. Acta, 1078, 377-382.
[Soda 1991] Soda, K. PLP-dependent and independent amino acid racemase (1991), Enzymes Depend. Pyridoxal Phosphate Other Carbonyl Comp. Cofactors (Proc. Int. Symp. Vitam. B6 Carbonyl Catal. , Meeting Date 1990, Fukui T. , ed. ) Pergamon, Oxford, 8, 29-34.
[Yohda 1991] Yohda, M.; Okada, H.; Kumagai, H. Molecular cloning and nucleotide sequencing of the aspartate racemase gene from lactic acid bacteria Streptococcus thermophilus (1991), Biochim. Biophys. Acta, 1089, 234-240.
[Shibata 2003a] Shibata, K.; Watanabe, T.; Yoshikawa, H.; Abe, K.; Takahashi, S.; Kera, Y.; Yamada, R.H. Purification and characterization of aspartate racemase from the bivalve mollusk Scapharca broughtonii (2003), Comp. Biochem. Physiol. B, 134, 307-314.
[Shibata 2003b] Shibata, K.; Watanabe, T.; Yoshikawa, H.; Abe, K.; Takahashi, S.; Kera, Y.; Yamada, R.H. Nucleotides modulate the activity of aspartate racemase of Scapharca broughtonii (2003), Comp. Biochem. Physiol. B, 134, 713-719.
[Abe 2006] Abe, K.; Takahashi, S.; Muroki, Y.; Kera, Y.; Yamada, R. Cloning and expression of the pyridoxal 5-phosphate-dependent aspartate racemase gene from the bivalve mollusk Scapharca broughtonii and characterization of the recombinant enzyme (2006), J. Biochem., 139, 235-244.
[Kim 2010] Kim, P.M.; Duan, X.; Huang, A.S.; Liu, C.Y.; Ming, G.L.; Song, H.; Snyder, S.H. Aspartate racemase, generating neuronal D-aspartate, regulates adult neurogenesis (2010), Proc. Natl. Acad. Sci. USA, 107, 3175-3179.
[Topo 2009] Topo, E.; Soricelli, A.; DAniello, A.; Ronsini, S.; DAniello, G. The role and molecular mechanism of D-aspartic acid in the release and synthesis of LH and testosterone in humans and rats (2009), Reprod. Biol. Endocrinol., 7, 120-130.
[Ohide 2011] Ohide, H.; Miyoshi, Y.; Maruyama, R.; Hamase, K.; Konno, R. D-Amino acid metabolism in mammals: biosynthesis, degradation and analytical aspects of the metabolic study (2011), J. Chromatogr. B, 879, 3162-3168.
[Mizobuchi 2017] Mizobuchi, T.; Nonaka, R.; Yoshimura, M.; Abe, K.; Takahashi, S.; Kera, Y.; Goto, M. Crystal structure of a pyridoxal 5'-phosphate-dependent aspartate racemase derived from the bivalve mollusc Scapharca broughtonii (2017), Acta Crystallogr. Sect. F, 73, 651-656 .
[Tanaka-Hayashi 2015] Tanaka-Hayashi, A.; Hayashi, S.; Inoue, R.; Ito, T.; Konno, K.; Yoshida, T.; Watanabe, M.; Yoshimura, T.; Mori, H. Is D-aspartate produced by glutamic-oxaloacetic transaminase-1 like 1 (Got1l1) a putative aspartate racemase? (2015), Amino Acids, 47, 79-86 .
[Matsuda 2015] Matsuda, S.; Katane, M.; Maeda, K.; Kaneko, Y.; Saitoh, Y.; Miyamoto, T.; Sekine, M.; Homma, H. Biosynthesis of D-aspartate in mammals the rat and human homologs of mouse aspartate racemase are not responsible for the biosynthesis of D-aspartate (2015), Amino Acids, 47, 975-985 .
[Uda 2017] Uda, K.; Abe, K.; Dehara, Y.; Mizobata, K.; Edashige, Y.; Nishimura, R.; Radkov, A.D.; Moe, L.A. Triple serine loop region regulates the aspartate racemase activity of the serine/aspartate racemase family (2017), Amino Acids, 49, 1743-1754 .
[Washio 2016] Washio, T.; Kato, S.; Oikawa, T. Molecular cloning and enzymological characterization of pyridoxal 5'-phosphate independent aspartate racemase from hyperthermophilic archaeon Thermococcus litoralis DSM 5473 (2016), Extremophiles, 20, 711-721 .
[Katane 2015] Katane, M.; Nakayama, K.; Kawata, T.; Yokoyama, Y.; Matsui, Y.; Kaneko, Y.; Matsuda, S.; Saitoh, Y.; Miyamoto, T.; Sekine, M.; Homma, H. A sensitive assay for measuring aspartate-specific amino acid racemase activity (2015), J. Pharm. Biomed. Anal., 116, 109-115 .